Organism: Bacillus subtilis 168
Source: DBTBS 4.1

Genes; Synonyms; Direction; Genome position; function, COG ID and conserved groups, where given
rsbR; ycxR, ycxR; +; 518969..519793
rsbS; ycxS; +; 520237..520602; COG1366T
rsbT; ycxT; +; 520606..521007; COG2172T
rsbU; +; 521019..522026; COG2208TK; rsbU-STA x0328-BAC
rsbV; +; 522088..522417; COG1366T; rsbV-BAC rsbV-STA
rsbW; +; 522414..522896; COG2172T
sigB; rpoF; +; 522862..523650; COG1191K
rsbX; +; 523650..524249; COG2208TK
Operon evidence: S1 nuclease mapping of 3' end; lacZ fusion to rsbV; the promoter in front of rsbR was the only promoter detected in the rsbRSTU region
Reference: Kalman S, et al. (1990), Wise AA & Price CW (1995)
Comments: The S1 nuclease mapping showed that transcription ends in the T-stretch of the indicated terminator (positions 523844..523849). Internal promoter in front of rsbV.
Binding factor
Regulation; Location; Absolute position; Binding seq.(cis-element); Experimental evidence
SigA; Promoter; -45:+21; 519317..519382; AGAGCAACTTTTTTTGTTTTCAAAAAACATAAACGATATAATAGTGAAATAACGAAAAAATATGTT
Wise AA, et al. (1995): PE
SigB; Promoter; -40:+3; 522016..522058; GAAAGGTTTAACGTCTGTCAGACGAGGGTATAAAGCAACTAGT
Kalman S, et al. (1990): PE S1 DB RG Boylan SA, et al. (1993): PE; Western blot; RG Voelker U, et al. (1994): 2D PAGE, HB
Terminator sequence; Absolute position; Position from stop codon; Free energy [kcal/mol]
Downstream of
AAAAAGAAGCTGGACATCCGGCTTCTTTTTTTTGCGGTTG >>>>>>>> <<<<<<<<
rsbX

Regulated operon: rsbRSTUVW-sigB-rsbX
